Organism: Homo sapiens
Source: CORUM
Cell line: HeLa cells
Purification: anti tag coimmunoprecipitation; chromatin immunoprecipitation array; electrophoretic mobility shift assay
Reference: PMID 15073182

Subunits (4):
- RB1 (RB transcriptional corepressor 1): Retinoblastoma-associated protein
- E2F1 (E2F transcription factor 1): Transcription factor E2F1
- HDAC2 (histone deacetylase 2): Histone deacetylase 2
- PA2G4 (proliferation-associated 2G4): Proliferation-associated protein 2G4

Complex: E2F1-HDAC2-PA2G4-RB1 complex
The E2F1-HDAC2-PA2G4-RB1 complex binds to the E2F promoter elements as demonstrated by EMSA, DNA affinity precipitation, and chromatin immunoprecipitation (ChIP) assays. HRG enhanced the ability of PA2G4 to bind to E2F consensus elements and to repress transcription.
Synonyms: E2F1-EBP1-HDAC2-RB1 complex
Functions: nucleus; negative regulation of DNA-templated transcription
